# LPAR2
Organism: Homo sapiens
Protein name: Lysophosphatidic acid receptor 2

Receptors in cell-cell communication lists:
- ADGRE5 (Adhesion G protein-coupled receptor E5): listed by CellChatDB v2, CellPhoneDB v5; ADGRE signalling; cell-cell contact; Signaling by Lysophosphatidic acid receptor; receptor-receptor; PMID 31462748